Milk lipid secretion: recent biomolecular aspects
Milk lipid secretion: recent biomolecular aspects. James L. McManaman. Biomol Concepts. ;3(6):581-591. PMC3941198, F1

The immediate precursors of milk lipids are CLD. These organelle-like structures, which originate from specific ER domains, are composed of a TAG core that is surrounded by a phospholipid monolayer and coated with functionally specialized proteins. Perilipin 2 (PLIN2, indicated by the red dashed line surrounding the TAG core) is the most abundant CLD-associated protein in milk-secreting cells. By inhibiting adipose triglyceride lipase (ATGL)-mediated lipolysis of TAG to fatty acids (FA) and diacylglycerol (DAG), PLIN2 plays an essential role in stabilizing CLD. The TAG core is synthesized by sequential FA acylation of glycerol by four ER membrane-associated enzymes. The first step in TAG synthesis, the addition of FA to glycerol-3-phosphate (G-3-P) to form LPA, is specifically catalyzed by glycerol-3-phosphate-O-acyltransferase-4 (GPAT4). Loss of GPAT4 prevents milk lipid formation and lactation. The addition of FA to LPA to form PA is catalyzed by, as yet undefined, members of the 1-acylglycerol-3-phosphate-O-acyltransferase (AGPAT) family. Lipin1 catalyzes the removal of the phosphate group from PA to form DAG. The final step in TAG synthesis, the addition of FA to DAG, is specifically catalyzed by diacylglcyerol-O-acyltransferase-1 (DGAT1). Loss of DGAT1 prevents milk lipid formation and lactation. Inset: The FA substrates for synthesis of milk lipids are derived from the diet, by mobilization from adipose stores or by de novo synthesis from glucose. Protein kinase-B1 (AKT1) regulates the de novo synthesis pathway, and disruption of its functions is associated with abnormalities in milk lipid production.

Text mining of the figure suggests these Homo sapiens genes: LPA, PLIN2, DGAT1, GPAT4
Text mining of the figure suggests these Mus musculus genes: fa, Plin2, Dgat1, Tag, Gpat4
